Ortholog: regulatory factor X 4
KEGG ortholog K09174
Symbol: RFX4

## Functional classification
  KEGG Orthology (KO) > Brite Hierarchies > Protein families: genetic information processing > Transcription factors
  Transcription factors > Eukaryotic type > Other basic domains > RF-X

## Genes in model organisms
  Homo sapiens (human): RFX4
  Mus musculus (house mouse): Rfx4
  Rattus norvegicus (rat): Rfx4
  Danio rerio (zebrafish): rfx4

## References
  Blackshear PJ et al. Graded phenotypic response to partial and complete deficiency of a brain-specific transcript variant of the winged helix transcription factor RFX4. Development 130:4539-52 (2003) PMID:12925582
